Pathway: L-kynurenine degradation
Organism: Xanthomonas oryzae pv. oryzae (strain KACC10331 / KXO85)

Class: Amino-acid degradation

Sub-pathway: L-alanine and anthranilate from L-kynurenine
Step 1 of 1: Kynureninase, gene kynU (XOO2428), UniProt Q5H039, EC 3.7.1.3
  L-kynurenine + H2O = anthranilate + L-alanine + H(+) [RHEA:16813]
  3-hydroxy-L-kynurenine + H2O = 3-hydroxyanthranilate + L-alanine + H(+) [RHEA:25143]
  Cofactors: pyridoxal 5'-phosphate
  Function: Catalyzes the cleavage of L-kynurenine (L-Kyn) and L-3-hydroxykynurenine (L-3OHKyn) into anthranilic acid (AA) and 3-hydroxyanthranilic acid (3-OHAA), respectively.
  Evidence for the pathway: by sequence model
